MNXR166275: reaction in the MetaNetX namespace

Reaction: 2,5-diamino-6-hydroxy-4-(5-phosphoribosylamino)-pyrimidine + 2 H(+) + H2O = alpha-D-ribofuranose 5-phosphate + 2,5,6-triamino-4-hydroxypyrimidine
Mass and charge balanced.
Compounds:
- 2,5-diamino-6-hydroxy-4-(5-phosphoribosylamino)-pyrimidine (MNXM1103734; chebi:58614), C9H14N5O8P, charge -2, SMILES NC1=NC(O)=C(N)C(N[C@@H]2O[C@H](COP(=O)([O-])[O-])[C@@H](O)[C@H]2O)=N1
- H(+) (MNXM1; mnx:PROTON), H, charge 1, SMILES [H+]
- H2O (WATER; mnx:WATER), H2O, charge 0, SMILES [H]O[H]
- alpha-D-ribofuranose 5-phosphate (MNXM1363910; chebi:18189), C5H11O8P, charge 0, SMILES O=P(O)(O)OC[C@H]1O[C@H](O)[C@H](O)[C@@H]1O
- 2,5,6-triamino-4-hydroxypyrimidine (MNXM745351; chebi:137796), C4H7N5O, charge 0, SMILES NC1=NC(N)=C(N)C(O)=N1

The same reaction in each source database:
- Rhea 23436: 2,5-diamino-6-hydroxy-4-(5-phosphoribosylamino)-pyrimidine + H2O = 2,5,6-triamino-4-hydroxypyrimidine + D-ribose 5-phosphate
